Location of IL-6 rs1800795 polymorphism and mechanism
Association Between the IL-6 rs1800795 Polymorphism and the Risk of Cervical Cancer: A Meta-Analysis of 1210 Cases and 1525 Controls. Haiping Liu, et al. Technol Cancer Res Treat. 2017 Oct;16(5):662-667. PMC5665158, F1

The location of IL-6 rs1800795 polymorphism and mechanism. A, Interleukin 6 rs1800795 polymorphism is located at the upstream of IL-6 gene promoter in human chromosome 7. B, Interleukin 6 facilitates tumor growth and reduces apoptosis by upregulating VEGF and Mcl-1 level, respectively, via STAT3 pathway. IL-6 indicates interleukin 6; JAK, Janus kinases; PI3K, phosphatidylinositol 3-kinase; STAT3, signal transducer and activator of transcription 3; VEGF, vascular endothelial growth factor; Mcl-1, myeloid cell leukemia 1.
